MNXR201854: reaction in the MetaNetX namespace

Reaction: FMN (MNXM1364148) [side 1] + CoA (MNXM727276) [side 2] = FMN (MNXM1364148) [side 2] + CoA (MNXM727276) [side 1]
Mass and charge balanced. Transport between compartments.
Compounds:
- FMN (MNXM1364148; chebi:58210), C17H18N4O9P, charge -3, SMILES CC1=C(C)C=C2C(=C1)N=C1C(=O)[N-]C(=O)N=C1N2C[C@H](O)[C@H](O)[C@H](O)COP(=O)([O-])[O-]
- CoA (MNXM727276; chebi:57287), C21H32N7O16P3S, charge -4, SMILES CC(C)(COP(=O)([O-])OP(=O)([O-])OC[C@H]1O[C@@H](N2C=NC3=C2N=CN=C3N)[C@H](O)[C@@H]1OP(=O)([O-])[O-])[C@@H](O)C(=O)NCCC(=O)NCCS

The same reaction in each source database:
- Rhea 73151: FMN(in) + CoA(out) = FMN(out) + CoA(in)
